Diablo: innate immunity interactions
Curated in InnateDB. Organism: Mus musculus.

- Birc2 physically interacts with Diablo (physical interaction). anti tag coimmunoprecipitation, kidney cell line, PMID 10929712
- Birc3 physically interacts with Diablo (physical interaction). anti tag coimmunoprecipitation, kidney cell line, PMID 10929712
- Complex of 4 interactors (physical association). anti bait coimmunoprecipitation, B cell, B-lymphoma cell line, PMID 20614026
- Xiap physically interacts with Diablo (physical interaction). anti tag coimmunoprecipitation, kidney cell line, PMID 10929712